Pathway figure: HyFS and the Hsp90/Akt/mTOR axis in lung cancer cells
Paper: 3′-epi-12β-hydroxyfroside, a new cardenolide, induces cytoprotective autophagy via blocking the Hsp90/Akt/mTOR axis in lung cancer cells. Yan Sun, et al. Theranostics. 2018;8(7):2044-2060. PMC5858516, F9
Text mining of the figure suggests these Homo sapiens genes: MTOR, ULK1, ATG101, ATG13

Caption: HyFS induces cytoprotective autophagy by blocking the Hsp90/Akt/mTOR axis in lung cancer cells. HyFS treatment promotes ubiquitin-mediated degradation of Hsp90, leading to inactivation of its client protein Akt, which subsequently induces blockage of the Akt/mTOR signaling pathway. The inhibition of Akt/mTOR signaling ultimately results in elevated autophagic flux, which promotes cell growth and suppresses apoptosis of lung cancer cells, indicating that HyFS induces cytoprotective autophagy. Ub: ubiquitin.
